dolichyl-P-Man:Man6GlcNAc2-PP-dolichol alpha-1,2-mannosyltransferase
EC 2.4.1.259
Class: Transferases > Glycosyltransferases > Hexosyltransferases
Systematic name: dolichyl beta-D-mannosyl-phosphate:alpha-D-Man-(1->2)-alpha-D-Man-(1->2)-alpha-D-Man-(1->3)-[alpha-D-Man-(1->3)-alpha-D-Man-(1->6)]-beta-D-Man-(1->4)-beta-D-GlcNAc-(1->4)-alpha-D-GlcNAc-diphosphodolichol 2-alpha-D-mannosyltransferase (configuration-inverting)
Also called: ALG9; ALG9 alpha1,2 mannosyltransferase; dolichylphosphomannose-dependent ALG9 mannosyltransferase; ALG9 mannosyltransferase; Dol-P-Man:Man6GlcNAc2-PP-Dol alpha-1,2-mannosyltransferase; dolichyl beta-D-mannosyl phosphate:D-Man-alpha-(1->2)-D-Man-alpha-(1->2)-D-Man-alpha-(1->3)-[D-Man-alpha-(1->3)-D-Man-alpha-(1->6)]-D-Man-beta-(1->4)-D-GlcNAc-beta-(1->4)-D-GlcNAc-diphosphodolichol alpha-1,2-mannosyltransferase

Reaction
  dolichyl beta-D-mannosyl phosphate + alpha-D-Man-(1->2)-alpha-D-Man-(1->2)-alpha-D-Man-(1->3)-[alpha-D-Man-(1->3)-alpha-D-Man-(1->6)]-beta-D-Man-(1->4)-beta-D-GlcNAc-(1->4)-alpha-D-GlcNAc-diphosphodolichol = alpha-D-Man-(1->2)-alpha-D-Man-(1->2)-alpha-D-Man-(1->3)-[alpha-D-Man-(1->2)-alpha-D-Man-(1->3)-alpha-D-Man-(1->6)]-beta-D-Man-(1->4)-beta-D-GlcNAc-(1->4)-alpha-D-GlcNAc-diphosphodolichol + dolichyl phosphate

Reactions in KEGG
  Dolichyl phosphate D-mannose + G10595 <=> Dolichyl phosphate + G10596 (R06259)

Substrates
  dolichyl beta-D-mannosyl phosphate; alpha-D-Man-(1->2)-alpha-D-Man-(1->2)-alpha-D-Man-(1->3)-[alpha-D-Man-(1->3)-alpha-D-Man-(1->6)]-beta-D-Man-(1->4)-beta-D-GlcNAc-(1->4)-alpha-D-GlcNAc-diphosphodolichol

Products
  alpha-D-Man-(1->2)-alpha-D-Man-(1->2)-alpha-D-Man-(1->3)-[alpha-D-Man-(1->2)-alpha-D-Man-(1->3)-alpha-D-Man-(1->6)]-beta-D-Man-(1->4)-beta-D-GlcNAc-(1->4)-alpha-D-GlcNAc-diphosphodolichol; dolichyl phosphate

Pathways
  N-Glycan biosynthesis (map00510)
  Metabolic pathways (map01100)

Comment
  The formation of N-glycosidic linkages of glycoproteins involves the ordered assembly of the common Glc3Man9GlcNAc2 core-oligosaccharide on the lipid carrier dolichyl diphosphate. Early mannosylation steps occur on the cytoplasmic side of the endoplasmic reticulum with GDP-Man as donor, the final reactions from Man5GlcNAc2-PP-Dol to Man9Glc-NAc2-PP-Dol on the lumenal side use dolichyl beta-D-mannosyl phosphate. ALG9 mannosyltransferase catalyses the addition of two different alpha-1,2-mannose residues - the addition of alpha-1,2-mannose to Man6GlcNAc2-PP-Dol (EC 2.4.1.259) and the addition of alpha-1,2-mannose to Man8GlcNAc2-PP-Dol (EC 2.4.1.261).

Orthologs
  alpha-1,2-mannosyltransferase (ALG9, K03846): human ALG9; budding yeast ALG9; Arabidopsis EBS3

History
  EC 2.4.1.259 created 1976 as EC 2.4.1.130, part transferred 2011 to EC 2.4.1.259, modified 2012

References
  Vleugels W et al. Quality control of glycoproteins bearing truncated glycans in an ALG9-defective (CDG-IL) patient. Glycobiology 19:910-7 (2009) PMID:19451548
  Cipollo JF and Trimble RB. The accumulation of Man(6)GlcNAc(2)-PP-dolichol in the Saccharomyces cerevisiae Deltaalg9 mutant reveals a regulatory role for the Alg3p alpha1,3-Man middle-arm  addition in downstream oligosaccharide-lipid and glycoprotein glycan processing. J Biol Chem 275:4267-77 (2000) PMID:10660594
  Frank CG and Aebi M. ALG9 mannosyltransferase is involved in two different steps of lipid-linked oligosaccharide biosynthesis. Glycobiology 15:1156-63 (2005) PMID:15987956
